Pathway figure: Plant phytochemicals achieve hormesis through multifocal pathway inhibition
Paper: From inflammaging to healthy aging by dietary lifestyle choices: is epigenetics the key to personalized nutrition?. Katarzyna Szarc vel Szic, et al. Clin Epigenetics. 2015;7(1):33. PMC4389409, F2
Automatic matches of the figure's words to Homo sapiens gene names (unchecked): SIRT1, PTEN, MTOR

Caption: Plant phytochemicals achieve hormesis through multifocal pathway inhibition. Our health strongly benefits from interactions of a large number of plant molecules in our diet with key regulators of mammalian physiology (adapted from []). Various plant-derived molecules are synthesized as secondary metabolites in response to stress. During adversity in the context of particular environmental stresses, animals have retained the ability to sense these stress signaling molecules synthesized by their distant ancestors, through enzymes and receptors which regulate inflammation-energy-metabolism pathways to protect and to increase the survival of the organism. Abbreviations used: PKC, protein kinase C; PKD, protein kinase D, IKK2, inhibitor of IkB kinase 2; ROS/RNS, reactive oxygen/nitrogen species; NR, nuclear receptor; AMPK, AMP-activated protein kinase; TSC, tuberous sclerosis complex mTOR, mammalian target of rapamycin; R6SK ribosomal S6 kinase; PI3K, phosphoinositide 3-kinase; PDK, pyruvate dehydrogenase kinase; AKT/PKB, protein kinase B; PGC1, peroxisome proliferator-activated receptor c coactivator 1; SIRT, sirtuin; FOXO, forkhead box O.
